One subsystem of Pseudomonas aeruginosa PA14 (BioModels MODEL2205090001), a genome-scale metabolic model of Pseudomonas aeruginosa UCBPP-PA14: 8 reactions and 7 genes.
The model assigns no subsystems; reactions are grouped by the KEGG pathway of their KEGG reaction, so a group may be only a fragment of its pathway.

1. Mannose 1 phosphate guanylyltransferase, EC 2.7.7.13, 5.3.1.8
   GTP + H+ + D-Mannose 1-phosphate => GDP-D-mannose + Diphosphate  (cytosol)
   Genes: PA14_18380 or PA14_71970

2. GDP-D-mannose dehydratase, EC 4.2.1.47
   GDP-D-mannose => GDP-4-dehydro-6-deoxy-D-mannose + H2O  (cytosol)
   Genes: PA14_71990

3. Mannose-1-phosphate guanylyltransferase (GDP), EC 2.7.7.22, 2.7.7.13, 5.3.1.8
   GDP + H+ + D-Mannose 1-phosphate => GDP-D-mannose + Phosphate  (cytosol)
   Genes: PA14_18380 or PA14_71970

4. Phosphomannomutase, EC 5.4.2.8, 5.4.2.2
   D-Mannose 1-phosphate <=> D-Mannose 6-phosphate  (cytosol)
   Genes: PA14_70270

5. D-Mannose-6-phosphate ketol-isomerase, EC 5.3.1.8, 2.7.7.13
   D-Mannose 6-phosphate <=> D-Fructose 6-phosphate  (cytosol)
   Genes: PA14_71970 or PA14_18380

6. Triose-phosphate isomerase, EC 5.3.1.1
   Dihydroxyacetone phosphate <=> Glyceraldehyde 3-phosphate  (cytosol)
   Genes: PA14_62830

7. D-Mannitol:NAD+ 2-oxidoreductase, EC 1.1.1.11, 1.1.1.67
   NAD+ + D-Mannitol <=> NADH + H+ + D-Fructose  (cytosol)
   Genes: PA14_34360

8. Hexokinase (D-fructose:ATP), EC 2.7.1.4, 2.7.1.1
   ATP + D-Fructose => ADP + D-Fructose 6-phosphate + H+  (cytosol)
   Genes: PA14_34340

Subsystem: Fructose and mannose metabolism